EC 3.4.22.27: cathepsin S (BRENDA) (part 9 of 19)
Reaction: similar to cathepsin L, but with much less activity on Z-Phe-Arg-/-NHMec, and additional information activity on the Z-Val-Val-Arg-/- compound

Inhibitors (-) (continued):
- tert-butyl 4-[3-[3-[4-chloro-3-[(4-chlorophenyl)ethynyl]phenyl]-5-(methylsulfonyl)-4,5,6,7-tetrahydro-1H-pyrazolo[4,3-c]pyridin-1-yl]-2-hydroxypropyl]piperazine-1-carboxylate; Homo sapiens [Ameriks 2009b]
- tert-butyl [(2S)-1-(2-cyanopyrazolidin-1-yl)-1-oxo-3-phenylpropan-2-yl]carbamate; Homo sapiens [Wiener 2010c]
- tert-butyl [(2S)-1-(2-cyanopyrazolidin-1-yl)-3-methyl-1-oxobutan-2-yl]carbamate; Homo sapiens [Wiener 2010c]
- tert-butyl [(2S)-1-(2-cyanopyrazolidin-1-yl)-4-methyl-1-oxopentan-2-yl]carbamate; Homo sapiens [Wiener 2010c]
- tert-butyl [(2S)-1-(2-cyanotetrahydropyridazin-1(2H)-yl)-3-methyl-1-oxobutan-2-yl]carbamate; Homo sapiens [Wiener 2010c]
- tetrahydro-2H-pyran-4-yl [(1S)-1-(cyclohexylmethyl)-2-[[(1S)-1-methyl-2-[[4-(trifluoromethoxy)phenyl]amino]ethyl]amino]-2-oxoethyl]carbamate; Rattus norvegicus [Tully 2006c]
- tetrahydro-2H-pyran-4-yl [(1S)-1-(cyclohexylmethyl)-2-[[(1S)-1-methyl-2-[[4-(trifluoromethoxy)phenyl]amino]ethyl]amino]-2-oxoethyl]carbamate (IC50: 12 nM); Homo sapiens [Tully 2006a]
- tetrahydrofuran-3-yl [(1S)-1-(cyclohexylmethyl)-2-[[(1S)-1-methyl-2-[[4-(trifluoromethoxy)phenyl]amino]ethyl]amino]-2-oxoethyl]carbamate; Rattus norvegicus [Tully 2006c]
- Tg1 domain of testican-1; Homo sapiens [Novinec 2007]
- Triton X-100; Paralichthys olivaceus [Kim 2010]
- Tween 20; Paralichthys olivaceus [Kim 2010]

Ki:
- Ki-value for wild-type cystatin C, and the mutant cystatins V10F, V10W, V10R, and L9W are below 0.01 nM; Bos taurus [Mason 1998]
- Ki-values above 0.15 mM: 1-iminomethyl-(D)-Pro-Leu benzyl ester, 1-formyl-(D)-Pro-Leu benzyl ester; Homo sapiens [Rydzewski 2002]
- 0.00000001 mM for cystatin C mutant L9W/W106G (pH 7.0, 37°C); Bos taurus [Mason 1998]
- 0.000000011 mM for cystatin C mutant V10F/W106G (pH 7.0, 37°C); Bos taurus [Mason 1998]
- 0.00000005 mM for cathepsin S propeptide (wild-type enzyme); Homo sapiens [Wiederanders 2000]
- 0.00000011 mM for cystatin C mutant W106G (pH 7.0, 37°C); Bos taurus [Mason 1998]
- 0.000000185 mM for benzyloxycarbonyl-Phe-Leu-COCHO (pH 6.4, 25°C); Homo sapiens [Walker 2000]
- 0.00000019 mM for cystatin C mutant V10W/W106G (pH 7.0, 37°C); Bos taurus [Mason 1998]
- 0.00000027 mM for cathepsin S propeptide (pH 6.5, 37°C); Homo sapiens [Maubach 1997]
- 0.0000003 mM for cathepsin S propeptide (mutant enzyme E44A); Homo sapiens [Wiederanders 2000]
- 0.0000006 mM for 1,4-anhydro-3-[[(2S)-2-[[(4-[[(3-cyanophenyl)sulfonyl]amino]phenyl)carbonyl]amino]-3-(1-methylcyclopentyl)propanoyl]amino]-3,5,6-trideoxy-L-glycero-hex-2-ulose (100 mM sodium phosphate, 5 mM EDTA, 1 mM DTT, 0.1% PEG 4000, pH 6.5); Homo sapiens [Ayesa 2009]
- 0.00000064 mM for 4-morpholinecarboxamide, N-[(1R)-2-[[(1S)-1-(2-benzoxazolylcarbonyl) propyl] amino]-1-[[(cyclopropylmethyl)-sulfonyl]methyl]-2-oxoethyl] (excellent selectivity and activity for cathepsin S over the other cathepsin family members L, K and B); Mus musculus [Williams 2009]
- 0.0000007 mM for 1,4-anhydro-3,5,6-trideoxy-3-[[(2S)-2-[(4-[[(2,4-dimethyl-1,3-thiazol-5-yl)sulfonyl]amino]benzoyl)amino]-3-(1-methylcyclopentyl)propanoyl]amino]-L-erythro-hex-2-ulose ammoniate (1:1); Homo sapiens [Wiener 2010c]
- 0.0000007 mM for 1,4-anhydro-3,5,6-trideoxy-3-[[(2S)-2-[[(4-[[(2,4-dimethyl-1,3-thiazol-5-yl)sulfonyl]amino]phenyl)carbonyl]amino]-3-(1-methylcyclopentyl)propanoyl]amino]-L-glycero-hex-2-ulose (100 mM sodium phosphate, 5 mM EDTA, 1 mM DTT, 0.1% PEG 4000, pH 6.5); Homo sapiens [Ayesa 2009]
- 0.0000008 mM for 1,4-anhydro-3,5,6-trideoxy-3-([(2S)-3-(1-methylcyclopentyl)-2-[([4-[(phenylsulfonyl)amino]phenyl]carbonyl)amino]propanoyl]amino)-L-glycero-hex-2-ulose (100 mM sodium phosphate, 5 mM EDTA, 1 mM DTT, 0.1% PEG 4000, pH 6.5); Homo sapiens [Ayesa 2009]
- 0.0000008 mM for 1,4-anhydro-3,5,6-trideoxy-3-[[(2S)-3-(1-methylcyclopentyl)-2-([4-[(phenylsulfonyl)amino]benzoyl]amino)propanoyl]amino]-L-erythro-hex-2-ulose; Homo sapiens [Wiener 2010c]
- 0.0000008 mM for 1,4-anhydro-3-[[(2S)-2-[[(4-[[(2-cyanophenyl)sulfonyl]amino]phenyl)carbonyl]amino]-3-(1-methylcyclopentyl)propanoyl]amino]-3,5,6-trideoxy-L-glycero-hex-2-ulose (100 mM sodium phosphate, 5 mM EDTA, 1 mM DTT, 0.1% PEG 4000, pH 6.5); Homo sapiens [Ayesa 2009]
- 0.0000009 mM for 1,4-anhydro-3,5,6-trideoxy-3-[[(2S)-3-(1-methylcyclopentyl)-2-([4-[(pyridin-4-ylsulfonyl)amino]benzoyl]amino)propanoyl]amino]-L-erythro-hex-2-ulose; Homo sapiens [Wiener 2010c]
- 0.0000009 mM for 1,4-anhydro-3,5,6-trideoxy-3-[[(2S)-3-(1-methylcyclopentyl)-2-[[(4-[[(4-methylpyridin-3-yl)sulfonyl]amino]phenyl)carbonyl]amino]propanoyl]amino]-L-glycero-hex-2-ulose (100 mM sodium phosphate, 5 mM EDTA, 1 mM DTT, 0.1% PEG 4000, pH 6.5); Homo sapiens [Ayesa 2009]
- 0.000001 mM for 1,4-anhydro-3,5,6-trideoxy-3-[[(2S)-2-[(4-[[(3-methoxyphenyl)sulfonyl]amino]benzoyl)amino]-3-(1-methylcyclopentyl)propanoyl]amino]-L-erythro-hex-2-ulose; Homo sapiens [Wiener 2010c]
- 0.000001 mM for 1,4-anhydro-3,5,6-trideoxy-3-[[(2S)-2-[[(4-[[(3-methoxyphenyl)sulfonyl]amino]phenyl)carbonyl]amino]-3-(1-methylcyclopentyl)propanoyl]amino]-L-glycero-hex-2-ulose (100 mM sodium phosphate, 5 mM EDTA, 1 mM DTT, 0.1% PEG 4000, pH 6.5); Homo sapiens [Ayesa 2009]
- 0.0000011 mM for 1,4-anhydro-3-[[(2S)-2-[[(4-[[(4-cyanophenyl)sulfonyl]amino]phenyl)carbonyl]amino]-3-(1-methylcyclopentyl)propanoyl]amino]-3,5,6-trideoxy-L-glycero-hex-2-ulose (100 mM sodium phosphate, 5 mM EDTA, 1 mM DTT, 0.1% PEG 4000, pH 6.5); Homo sapiens [Ayesa 2009]
- 0.0000013 mM for 3-[[(2S)-2-[[(4-[[(4-aminophenyl)sulfonyl]amino]phenyl)carbonyl]amino]-3-(1-methylcyclopentyl)propanoyl]amino]-1,4-anhydro-3,5,6-trideoxy-L-glycero-hex-2-ulose (100 mM sodium phosphate, 5 mM EDTA, 1 mM DTT, 0.1% PEG 4000, pH 6.5); Homo sapiens [Ayesa 2009]
- 0.0000013 mM for cathepsin S propeptide (mutant enzyme R48A); Homo sapiens [Wiederanders 2000]
- 0.0000015 mM for cystatin C mutant V10R/W106G (pH 7.0, 37°C); Bos taurus [Mason 1998]
- 0.0000019 mM for 1,4-anhydro-3,5,6-trideoxy-3-[[(2S)-2-([4-[(ethylsulfonyl)amino]benzoyl]amino)-3-(1-methylcyclopentyl)propanoyl]amino]-L-erythro-hex-2-ulose; Homo sapiens [Wiener 2010c]
- 0.0000019 mM for 1,4-anhydro-3,5,6-trideoxy-3-[[(2S)-2-[([4-[(ethylsulfonyl)amino]phenyl]carbonyl)amino]-3-(1-methylcyclopentyl)propanoyl]amino]-L-glycero-hex-2-ulose (100 mM sodium phosphate, 5 mM EDTA, 1 mM DTT, 0.1% PEG 4000, pH 6.5); Homo sapiens [Ayesa 2009]
- 0.000002 mM for (2R)-2-(2-cyclopentylethyl)-4-morpholin-4-yl-4-oxo-N-[(1S)-3-phenyl-1-([[4-(trifluoromethoxy)phenyl]amino]methyl)propyl]butanamide; Homo sapiens [Chatterjee 2007]
- 0.000002 mM for 1,4-anhydro-3,5,6-trideoxy-3-[[(2S)-2-[[(4-[[(4-fluorophenyl)sulfonyl]amino]phenyl)carbonyl]amino]-3-(1-methylcyclopentyl)propanoyl]amino]-L-glycero-hex-2-ulose (100 mM sodium phosphate, 5 mM EDTA, 1 mM DTT, 0.1% PEG 4000, pH 6.5); Homo sapiens [Ayesa 2009]
- 0.0000021 mM for 1,4-anhydro-3,5,6-trideoxy-3-([(2S)-3-(1-methylcyclopentyl)-2-[([4-[(pyridin-3-ylsulfonyl)amino]phenyl]carbonyl)amino]propanoyl]amino)-L-glycero-hex-2-ulose (100 mM sodium phosphate, 5 mM EDTA, 1 mM DTT, 0.1% PEG 4000, pH 6.5); Homo sapiens [Ayesa 2009]
- 0.00000223 mM for benzyloxycarbonyl-Phe-Tyr(OBut)-COCHO (pH 6.4, 25°C); Homo sapiens [Walker 2000]
- 0.0000023 mM for 1,4-anhydro-3,5,6-trideoxy-3-([(2S)-3-(1-methylcyclopentyl)-2-[([4-[(pyridin-2-ylsulfonyl)amino]phenyl]carbonyl)amino]propanoyl]amino)-L-glycero-hex-2-ulose (100 mM sodium phosphate, 5 mM EDTA, 1 mM DTT, 0.1% PEG 4000, pH 6.5); Homo sapiens [Ayesa 2009]
- 0.0000023 mM for 1,4-anhydro-3,5,6-trideoxy-3-([(2S)-3-(1-methylcyclopentyl)-2-[([4-[(thiophen-2-ylsulfonyl)amino]phenyl]carbonyl)amino]propanoyl]amino)-L-glycero-hex-2-ulose (100 mM sodium phosphate, 5 mM EDTA, 1 mM DTT, 0.1% PEG 4000, pH 6.5); Homo sapiens [Ayesa 2009]
- 0.0000024 mM for 1,4-anhydro-3-[[(2S)-2-([4-[(cyclopropylsulfonyl)amino]benzoyl]amino)-3-(1-methylcyclopentyl)propanoyl]amino]-3,5,6-trideoxy-L-erythro-hex-2-ulose; Homo sapiens [Wiener 2010c]
- 0.0000024 mM for 1,4-anhydro-3-[[(2S)-2-[([4-[(cyclopropylsulfonyl)amino]phenyl]carbonyl)amino]-3-(1-methylcyclopentyl)propanoyl]amino]-3,5,6-trideoxy-L-glycero-hex-2-ulose (100 mM sodium phosphate, 5 mM EDTA, 1 mM DTT, 0.1% PEG 4000, pH 6.5); Homo sapiens [Ayesa 2009]
- 0.0000024 mM for Benzyloxycarbonyl-Phe-Arg (pH 6.4, 25°C); Homo sapiens [Walker 2000]
- 0.0000025 mM for cathepsin S propeptide (using benzyloxycarbonyl-Val-Val-Arg-7-amido-4-methylcoumarin as a substrate); Homo sapiens [Burden 2008]
- 0.0000026 mM for 1,4-anhydro-3,5,6-trideoxy-3-([(2S)-3-(1-methylcyclopentyl)-2-[([4-[(methylsulfonyl)amino]phenyl]carbonyl)amino]propanoyl]amino)-L-glycero-hex-2-ulose (100 mM sodium phosphate, 5 mM EDTA, 1 mM DTT, 0.1% PEG 4000, pH 6.5); Homo sapiens [Ayesa 2009]
- 0.0000026 mM for 1,4-anhydro-3,5,6-trideoxy-3-[[(2S)-3-(1-methylcyclopentyl)-2-([4-[(methylsulfonyl)amino]benzoyl]amino)propanoyl]amino]-L-erythro-hex-2-ulose; Homo sapiens [Wiener 2010c]
- 0.0000027 mM for 1,4-anhydro-3,5,6-trideoxy-3-([(2S)-3-(1-methylcyclopentyl)-2-[([4-[(pyridin-4-ylsulfonyl)amino]phenyl]carbonyl)amino]propanoyl]amino)-L-glycero-hex-2-ulose (100 mM sodium phosphate, 5 mM EDTA, 1 mM DTT, 0.1% PEG 4000, pH 6.5); Homo sapiens [Ayesa 2009]
- 0.0000029 mM for 1,4-anhydro-3,5,6-trideoxy-3-[[(2S)-3-(1-methylcyclopentyl)-2-[[(4-[[(1-methylethyl)sulfonyl]amino]phenyl)carbonyl]amino]propanoyl]amino]-L-glycero-hex-2-ulose (100 mM sodium phosphate, 5 mM EDTA, 1 mM DTT, 0.1% PEG 4000, pH 6.5); Homo sapiens [Ayesa 2009]
- 0.000003 mM for N2-(7-chloro-1,3-benzoxazol-2-yl)-3-cyclohexyl-N-[(2S)-1-(5-fluoro-3,3-dimethyl-2,3-dihydro-1H-indol-1-yl)propan-2-yl]-L-alaninamide; Homo sapiens [Wiener 2010c]
- 0.0000033 mM for 1,4-anhydro-3,5,6-trideoxy-3-[[(2S)-2-[[(4-[[(4-methoxyphenyl)sulfonyl]amino]phenyl)carbonyl]amino]-3-(1-methylcyclopentyl)propanoyl]amino]-L-glycero-hex-2-ulose (100 mM sodium phosphate, 5 mM EDTA, 1 mM DTT, 0.1% PEG 4000, pH 6.5); Homo sapiens [Ayesa 2009]
- 0.0000034 mM for 1,4-anhydro-3,5,6-trideoxy-3-[[(2S)-2-[(4-[[(3-fluorophenyl)sulfonyl]amino]benzoyl)amino]-3-(1-methylcyclopentyl)propanoyl]amino]-L-erythro-hex-2-ulose; Homo sapiens [Wiener 2010c]
- 0.0000034 mM for 1,4-anhydro-3,5,6-trideoxy-3-[[(2S)-2-[[(4-[[(3-fluorophenyl)sulfonyl]amino]phenyl)carbonyl]amino]-3-(1-methylcyclopentyl)propanoyl]amino]-L-glycero-hex-2-ulose (100 mM sodium phosphate, 5 mM EDTA, 1 mM DTT, 0.1% PEG 4000, pH 6.5); Homo sapiens [Ayesa 2009]
- 0.0000034 mM for 1,4-anhydro-3-[[(2S)-2-[([4-[(butylsulfonyl)amino]phenyl]carbonyl)amino]-3-(1-methylcyclopentyl)propanoyl]amino]-3,5,6-trideoxy-L-glycero-hex-2-ulose (100 mM sodium phosphate, 5 mM EDTA, 1 mM DTT, 0.1% PEG 4000, pH 6.5); Homo sapiens [Ayesa 2009]
- 0.0000038 mM for 1,4-anhydro-3,5,6-trideoxy-3-[[(2S)-2-[[(4-[[(2-fluorophenyl)sulfonyl]amino]phenyl)carbonyl]amino]-3-(1-methylcyclopentyl)propanoyl]amino]-L-glycero-hex-2-ulose (100 mM sodium phosphate, 5 mM EDTA, 1 mM DTT, 0.1% PEG 4000, pH 6.5); Homo sapiens [Ayesa 2009]
- 0.0000039 mM for 1,4-anhydro-3,5,6-trideoxy-3-[[(2S)-3-(1-methylcyclopentyl)-2-[[(4-[[(2-methylphenyl)sulfonyl]amino]phenyl)carbonyl]amino]propanoyl]amino]-L-glycero-hex-2-ulose (100 mM sodium phosphate, 5 mM EDTA, 1 mM DTT, 0.1% PEG 4000, pH 6.5); Homo sapiens [Ayesa 2009]
- 0.000004 mM for 1,4-anhydro-3,5,6-trideoxy-3-([(2S)-3-(1-methylcyclopentyl)-2-[([3-methyl-4-[(phenylsulfonyl)amino]phenyl]carbonyl)amino]propanoyl]amino)-L-glycero-hex-2-ulose (100 mM sodium phosphate, 5 mM EDTA, 1 mM DTT, 0.1% PEG 4000, pH 6.5); Homo sapiens [Ayesa 2009]
- 0.000004 mM for 6-[[4-(4-acetylpiperazin-1-yl)phenoxy]methyl]-7-[2-(4,4-difluorocyclohexyl)ethyl]-7H-pyrrolo[2,3-d]pyrimidine-2-carbonitrile (with Z-Leu-Leu-Arg-7-amido-4-methylcoumarin as substrate); Homo sapiens [Irie 2008d]
- 0.0000045 mM for 1,4-anhydro-3,5,6-trideoxy-3-[[(2S)-3-(1-methylcyclopentyl)-2-[[(4-[[(1-methyl-1H-imidazol-2-yl)sulfonyl]amino]phenyl)carbonyl]amino]propanoyl]amino]-L-glycero-hex-2-ulose (100 mM sodium phosphate, 5 mM EDTA, 1 mM DTT, 0.1% PEG 4000, pH 6.5); Homo sapiens [Ayesa 2009]
- 0.0000049 mM for 1,4-anhydro-3,5,6-trideoxy-3-([(2S)-3-(1-methylcyclopentyl)-2-[([3-methyl-4-[(methylsulfonyl)amino]phenyl]carbonyl)amino]propanoyl]amino)-L-glycero-hex-2-ulose (100 mM sodium phosphate, 5 mM EDTA, 1 mM DTT, 0.1% PEG 4000, pH 6.5); Homo sapiens [Ayesa 2009]
- 0.000005 mM for methyl (3R)-3-[[(2R)-2-(cyclohexylmethyl)-4-morpholin-4-yl-4-oxobutanoyl]amino]-4-[[4-(trifluoromethoxy)phenyl]amino]butane-1-sulfinate; Homo sapiens [Chatterjee 2007]
- 0.0000053 mM for 1,4-anhydro-3,5,6-trideoxy-3-[[(2S)-2-([[4-([[(dimethylamino)methyl]sulfonyl]amino)phenyl]carbonyl]amino)-3-(1-methylcyclopentyl)propanoyl]amino]-L-glycero-hex-2-ulose (100 mM sodium phosphate, 5 mM EDTA, 1 mM DTT, 0.1% PEG 4000, pH 6.5); Homo sapiens [Ayesa 2009]
- 0.0000055 mM for N-[(1E,3S)-5-phenyl-1-(phenylsulfonyl)pent-1-en-3-yl]-L-norvalinamide; Homo sapiens [Li 2009]
- 0.0000056 mM for 1,4-anhydro-3-[[(2S)-2-[([3-chloro-4-[(methylsulfonyl)amino]phenyl]carbonyl)amino]-3-(1-methylcyclopentyl)propanoyl]amino]-3,5,6-trideoxy-L-glycero-hex-2-ulose (100 mM sodium phosphate, 5 mM EDTA, 1 mM DTT, 0.1% PEG 4000, pH 6.5); Homo sapiens [Ayesa 2009]
- 0.0000057 mM for 1,4-anhydro-3,5,6-trideoxy-3-[[(2S)-3-(1-methylcyclopentyl)-2-([[4-([[4-(1-methylethyl)-1,3-thiazol-2-yl]sulfonyl]amino)phenyl]carbonyl]amino)propanoyl]amino]-L-glycero-hex-2-ulose (100 mM sodium phosphate, 5 mM EDTA, 1 mM DTT, 0.1% PEG 4000, pH 6.5); Homo sapiens [Ayesa 2009]
- 0.0000059 mM for 1,4-anhydro-3-[[(2S)-2-[[(4-[[(2-chloropyridin-3-yl)sulfonyl]amino]phenyl)carbonyl]amino]-3-(1-methylcyclopentyl)propanoyl]amino]-3,5,6-trideoxy-L-glycero-hex-2-ulose (100 mM sodium phosphate, 5 mM EDTA, 1 mM DTT, 0.1% PEG 4000, pH 6.5); Homo sapiens [Ayesa 2009]
- 0.0000063 mM for cathepsin K propeptide; Homo sapiens [Guay 2000]
- 0.0000067 mM for 1-cyano-Pro-Leu-Leu-Leu methyl ester (pH 6.5, 23°C); Homo sapiens [Rydzewski 2002]
- 0.0000076 mM for cathepsin S propeptide; Homo sapiens [Guay 2000]
- 0.0000083 mM for 1,4-anhydro-3,5,6-trideoxy-3-([(2S)-3-(1-methylcyclopentyl)-2-[(4-[[(2,2,2-trifluoroethyl)sulfonyl]amino]benzoyl)amino]propanoyl]amino)-L-erythro-hex-2-ulose; Homo sapiens [Wiener 2010c]
- 0.0000083 mM for 1,4-anhydro-3,5,6-trideoxy-3-[[(2S)-3-(1-methylcyclopentyl)-2-[[(4-[[(2,2,2-trifluoroethyl)sulfonyl]amino]phenyl)carbonyl]amino]propanoyl]amino]-L-glycero-hex-2-ulose (100 mM sodium phosphate, 5 mM EDTA, 1 mM DTT, 0.1% PEG 4000, pH 6.5); Homo sapiens [Ayesa 2009]
- 0.0000086 mM for 1,4-anhydro-3,5,6-trideoxy-3-[[(2S)-3-(1-methylcyclopentyl)-2-[[(4-[[(5-methyl-1,3-thiazol-2-yl)sulfonyl]amino]phenyl)carbonyl]amino]propanoyl]amino]-L-glycero-hex-2-ulose (100 mM sodium phosphate, 5 mM EDTA, 1 mM DTT, 0.1% PEG 4000, pH 6.5); Homo sapiens [Ayesa 2009]
- 0.000009 mM for N-[(2S)-3-methyl-2-[1-[(2S)-1-oxohexan-2-yl]-1H-1,2,3-triazol-4-yl]butan-2-yl]thiophene-3-carboxamide; Homo sapiens [Wiener 2010c]
- 0.0000096 mM for [[2',3'-difluoro-4'-(2-methylpropyl)biphenyl-2-yl]oxy]acetaldehyde; Homo sapiens [Wiener 2010c]
- 0.000011 mM for (2R)-2-(2-cyclopentylethyl)-N-[(1S)-2-methyl-1-([[4-(trifluoromethoxy)phenyl]amino]methyl)propyl]-4-morpholin-4-yl-4-oxobutanamide; Homo sapiens [Chatterjee 2007]
- 0.000011 mM for (2R)-2-(cyclohexylmethyl)-N-[(1R)-2-methyl-1-([[4-(trifluoromethoxy)phenyl]amino]methyl)propyl]-4-morpholin-4-yl-4-oxobutanamide; Homo sapiens [Chatterjee 2007]
- 0.000012 mM for (2R)-2-(cyclopentylmethyl)-4-morpholin-4-yl-4-oxo-N-[(1S)-1-([[4-(trifluoromethoxy)phenyl]amino]methyl)butyl]butanamide; Homo sapiens [Chatterjee 2007]
- 0.000012 mM for 1,4-anhydro-3,5,6-trideoxy-3-([(2S)-3-(1-methylcyclopentyl)-2-[([3-[(methylsulfonyl)amino]phenyl]carbonyl)amino]propanoyl]amino)-L-glycero-hex-2-ulose (100 mM sodium phosphate, 5 mM EDTA, 1 mM DTT, 0.1% PEG 4000, pH 6.5); Homo sapiens [Ayesa 2009]
- 0.000012 mM for 1,4-anhydro-3,5,6-trideoxy-3-[[(2S)-3-(1-methylcyclopentyl)-2-([3-[(methylsulfonyl)amino]benzoyl]amino)propanoyl]amino]-L-erythro-hex-2-ulose; Homo sapiens [Wiener 2010c]
- 0.000012 mM for 1,4-anhydro-3-[[(2S)-2-[([3-chloro-4-[(phenylsulfonyl)amino]phenyl]carbonyl)amino]-3-(1-methylcyclopentyl)propanoyl]amino]-3,5,6-trideoxy-L-glycero-hex-2-ulose (100 mM sodium phosphate, 5 mM EDTA, 1 mM DTT, 0.1% PEG 4000, pH 6.5); Homo sapiens [Ayesa 2009]
- 0.000012 mM for 1-cyano-(D)-Pro-Leu benzyl ester (pH 6.5, 23°C); Homo sapiens [Rydzewski 2002]
- 0.000013 mM for (2R)-2-(cyclohexylmethyl)-4-morpholin-4-yl-4-oxo-N-[(1R)-1-([[4-(trifluoromethoxy)phenyl]amino]methyl)butyl]butanamide; Homo sapiens [Chatterjee 2007]
- 0.000013 mM for 1,4-anhydro-3,5,6-trideoxy-3-[[(2S)-3-(1-methylcyclopentyl)-2-[[(4-[[(4-methyl-1,3-thiazol-2-yl)sulfonyl]amino]phenyl)carbonyl]amino]propanoyl]amino]-L-glycero-hex-2-ulose (100 mM sodium phosphate, 5 mM EDTA, 1 mM DTT, 0.1% PEG 4000, pH 6.5); Homo sapiens [Ayesa 2009]
- 0.000014 mM for (2R)-N-[(1S)-2-methyl-1-([[4-(trifluoromethoxy)phenyl]amino]methyl)propyl]-2-(2-morpholin-4-yl-2-oxoethyl)-5-phenylpentanamide; Homo sapiens [Chatterjee 2007]
- 0.000014 mM for 1-cyano-Pro-Leu benzyl ester (pH 6.5, 23°C); Homo sapiens [Rydzewski 2002]
- 0.000015 mM for N-[(1S)-1-[1-[(1S)-1-cyanopentyl]-1H-1,2,3-triazol-4-yl]-1-(4-methylcyclohexyl)ethyl]thiophene-3-carboxamide; Homo sapiens [Patterson 2006]
- 0.000015 mM for N-[(1S)-1-[1-[(1S)-1-cyanopentyl]-1H-1,2,3-triazol-4-yl]-1-(trans-4-methylcyclohexyl)ethyl]thiophene-3-carboxamide; Homo sapiens [Wiener 2010c]
- 0.000016 mM for (2R)-2-(cyclohexylmethyl)-4-morpholin-4-yl-4-oxo-N-[(1R)-1-([[4-(trifluoromethoxy)phenyl]amino]methyl)propyl]butanamide; Homo sapiens [Chatterjee 2007]
- 0.000016 mM for 1,4-anhydro-3,5,6-trideoxy-3-[[(2S)-2-[([3-fluoro-4-[(methylsulfonyl)amino]phenyl]carbonyl)amino]-3-(1-methylcyclopentyl)propanoyl]amino]-L-glycero-hex-2-ulose (100 mM sodium phosphate, 5 mM EDTA, 1 mM DTT, 0.1% PEG 4000, pH 6.5); Homo sapiens [Ayesa 2009]
- 0.000018 mM for (2R)-2-(cyclohexylmethyl)-4-morpholin-4-yl-4-oxo-N-[(1R)-3-phenyl-1-([[4-(trifluoromethoxy)phenyl]amino]methyl)propyl]butanamide; Homo sapiens [Chatterjee 2007]
- 0.000018 mM for benzyloxycarbonyl-Phe-Ala-CH2F (pH 6.5); Bos taurus [Brömme 1989]
- 0.000018 mM for N-[(1S)-1-[1-[(1S)-1-cyanopentyl]-1H-1,2,3-triazol-4-yl]-1-cyclohexylethyl]thiophene-3-carboxamide; Homo sapiens [Patterson 2006, Wiener 2010c]
- 0.000019 mM for (2S)-3-cyclohexyl-1-(morpholin-4-yl)-1-oxopropan-2-yl [(2S)-1-(5-fluoro-3,3-dimethyl-2,3-dihydro-1H-indol-1-yl)propan-2-yl]carbamate; Homo sapiens [Wiener 2010c]
- 0.000021 mM for (2S)-2-(4-chlorophenyl)-N-[(1S)-2-methyl-1-([[4-(trifluoromethoxy)phenyl]amino]methyl)propyl]-4-morpholin-4-yl-4-oxobutanamide; Homo sapiens [Chatterjee 2007]
- 0.0000232 mM for benzyloxycarbonyl-Phe-Ala-COCHO (pH 6.4, 25°C); Homo sapiens [Walker 2000]
- 0.000024 mM for (2S)-2-(4-fluorophenyl)-N-[(1S)-2-methyl-1-([[4-(trifluoromethoxy)phenyl]amino]methyl)propyl]-4-morpholin-4-yl-4-oxobutanamide; Homo sapiens [Chatterjee 2007]
- 0.000025 mM for (2S)-N-[(1S)-2-methyl-1-([[4-(trifluoromethoxy)phenyl]amino]methyl)propyl]-4-morpholin-4-yl-4-oxo-2-phenylbutanamide; Homo sapiens [Chatterjee 2007]
- 0.000026 mM for 1,4-anhydro-3,5,6-trideoxy-3-[[(2S)-2-[([3-methoxy-4-[(methylsulfonyl)amino]phenyl]carbonyl)amino]-3-(1-methylcyclopentyl)propanoyl]amino]-L-glycero-hex-2-ulose (100 mM sodium phosphate, 5 mM EDTA, 1 mM DTT, 0.1% PEG 4000, pH 6.5); Homo sapiens [Ayesa 2009]
- 0.000027 mM for (2R)-N-[(1S)-2-methyl-1-([[4-(trifluoromethoxy)phenyl]amino]methyl)propyl]-4-morpholin-4-yl-4-oxo-2-(2-phenylethyl)butanamide; Homo sapiens [Chatterjee 2007]
- 0.000028 mM for (2R)-2-(cyclohexylmethyl)-N-[(1R)-1-methyl-2-[[4-(trifluoromethoxy)phenyl]amino]ethyl]-4-morpholin-4-yl-4-oxobutanamide; Homo sapiens [Chatterjee 2007]
- 0.00003 mM for 1,4-anhydro-3,5,6-trideoxy-3-([(2S)-3-(1-methylcyclopentyl)-2-[([2-methyl-4-[(methylsulfonyl)amino]phenyl]carbonyl)amino]propanoyl]amino)-L-glycero-hex-2-ulose (100 mM sodium phosphate, 5 mM EDTA, 1 mM DTT, 0.1% PEG 4000, pH 6.5); Homo sapiens [Ayesa 2009]
- 0.00003 mM for 1-cyano-(trans-benzyloxy)prolylleucine methyl ester (pH 6.4, 25°C); Homo sapiens [Rydzewski 2002]
- 0.000031 mM for (2R)-2-(cyclopentylmethyl)-N-[(1S)-1-methyl-2-[[4-(trifluoromethoxy)phenyl]amino]ethyl]-4-morpholin-4-yl-4-oxobutanamide; Homo sapiens [Chatterjee 2007]
- 0.000031 mM for 1,4-anhydro-3,5,6-trideoxy-3-[[4-methyl-N-(thiophen-3-ylcarbonyl)-L-leucyl]amino]-L-glycero-hex-2-ulose (100 mM sodium phosphate, 5 mM EDTA, 1 mM DTT, 0.1% PEG 4000, pH 6.5); Homo sapiens [Ayesa 2009]
- 0.000031 mM for 1,4-anhydro-3-[[(2S)-2-[([4-[(benzylsulfonyl)amino]phenyl]carbonyl)amino]-3-(1-methylcyclopentyl)propanoyl]amino]-3,5,6-trideoxy-L-glycero-hex-2-ulose (100 mM sodium phosphate, 5 mM EDTA, 1 mM DTT, 0.1% PEG 4000, pH 6.5); Homo sapiens [Ayesa 2009]
- 0.000033 mM for 1-cyano-(3,4-didehydro)-Pro-Leu methyl ester (pH 6.5, 23°C); Homo sapiens [Rydzewski 2002]
- 0.000033 mM for morpholine-4-carboxylic acid [1S-[1S-[(2-hydroxy-benzoyl)-hydrazonomethyl]-3-phenyl-propylcarbamoyl]-3-methyl-butyl]-amide (pH 4.5); Homo sapiens [Cywin 2003]
- 0.000034 mM for JNJ 10329670 (pH 5.0); Homo sapiens [Thurmond 2004]
- 0.000035 mM for 1-cyano-Pro-Leu-Gly ethyl ester (pH 6.5, 23°C); Homo sapiens [Rydzewski 2002]
- 0.000037 mM for (2S)-4-morpholin-4-yl-4-oxo-2-phenyl-N-[(1S)-3-phenyl-1-([[4-(trifluoromethoxy)phenyl]amino]methyl)propyl]butanamide; Homo sapiens [Chatterjee 2007]
- 0.000038 mM for (2R)-2-(cyclopentylmethyl)-N-[(1S)-2-methyl-1-([[4-(trifluoromethoxy)phenyl]amino]methyl)propyl]-4-morpholin-4-yl-4-oxobutanamide; Homo sapiens [Chatterjee 2007]
- 0.000043 mM for (2S)-N-[(1S)-2-methyl-1-([[4-(trifluoromethoxy)phenyl]amino]methyl)propyl]-4-morpholin-4-yl-4-oxo-2-[4-(trifluoromethyl)phenyl]butanamide; Homo sapiens [Chatterjee 2007]
- 0.000043 mM for (2S)-N-[(2S)-3-methyl-1-[[4-(trifluoromethoxy)phenyl]amino]butan-2-yl]-4-(morpholin-4-yl)-4-oxo-2-[4-(trifluoromethyl)phenyl]butanamide; Homo sapiens [Wiener 2010c]
- 0.00005 mM for morpholine-4-carboxylic acid [1S-[1S-(benzoyl-hydrazonomethyl)-3-phenyl-propylcarbamoyl]-3-methyl-butyl]-amide (pH 4.5); Homo sapiens [Cywin 2003]
- 0.000052 mM for 1-cyano-Pro-Leu methyl ester (pH 6.5, 23°C); Homo sapiens [Rydzewski 2002]
- 0.000054 mM for 1-cyano-(trans-hydroxy)-Pro-Leu methyl ester (pH 6.5, 23°C); Homo sapiens [Rydzewski 2002]
- 0.000056 mM for 1,4-anhydro-3,5,6-trideoxy-3-([(2S)-3-(1-methylcyclopentyl)-2-[([6-[(phenylsulfonyl)amino]pyridin-3-yl]carbonyl)amino]propanoyl]amino)-L-glycero-hex-2-ulose (100 mM sodium phosphate, 5 mM EDTA, 1 mM DTT, 0.1% PEG 4000, pH 6.5); Homo sapiens [Ayesa 2009]
- 0.000057 mM for 3-[[(2S)-2-[([3-acetyl-4-[(methylsulfonyl)amino]phenyl]carbonyl)amino]-3-(1-methylcyclopentyl)propanoyl]amino]-1,4-anhydro-3,5,6-trideoxy-L-glycero-hex-2-ulose (100 mM sodium phosphate, 5 mM EDTA, 1 mM DTT, 0.1% PEG 4000, pH 6.5); Homo sapiens [Ayesa 2009]
- 0.00006 mM for (2R)-4-morpholin-4-yl-4-oxo-2-(2-phenylethyl)-N-[(1S)-1-([[4-(trifluoromethoxy)phenyl]amino]methyl)propyl]butanamide; Homo sapiens [Chatterjee 2007]
- 0.000062 mM for (2R)-2-(cyclohexylmethyl)-4-morpholin-4-yl-4-oxo-N-[(1R)-1-phenyl-2-[[4-(trifluoromethoxy)phenyl]amino]ethyl]butanamide; Homo sapiens [Chatterjee 2007]
- 0.000063 mM for 1,4-anhydro-3,5,6-trideoxy-3-([(2S)-3-(1-methylcyclopentyl)-2-[([6-[(methylsulfonyl)amino]pyridin-3-yl]carbonyl)amino]propanoyl]amino)-L-glycero-hex-2-ulose (100 mM sodium phosphate, 5 mM EDTA, 1 mM DTT, 0.1% PEG 4000, pH 6.5); Homo sapiens [Ayesa 2009]
- 0.000065 mM for cathepsin L propeptide; Homo sapiens [Guay 2000]
- 0.000068 mM for N-[2-[(4-methoxyphenyl)amino]ethyl]-N2-(3-methylbenzoyl)-L-leucinamide; Homo sapiens [Wiener 2010c]
- 0.000069 mM for methyl (3S)-3-[[(2R)-2-(cyclohexylmethyl)-4-morpholin-4-yl-4-oxobutanoyl]amino]-4-[[4-(trifluoromethoxy)phenyl]amino]butane-1-sulfinate; Homo sapiens [Chatterjee 2007]
- 0.00007 mM for (2R)-5-dimethyl-N-[(1S)-1-methyl-2-[[4-(trifluoromethoxy)phenyl]amino]ethyl]-2-(2-morpholin-4-yl-2-oxoethyl)hexanamide; Homo sapiens [Chatterjee 2007]
- 0.000071 mM for (3S)-3-[[N-(6-chloro-1,3-benzoxazol-2-yl)-3-cyclohexyl-L-alanyl]amino]-4-(5-fluoro-2,3-dihydro-1H-indol-1-yl)butanoic acid; Homo sapiens [Wiener 2010c]
- 0.000095 mM for (2R)-2-(2-cyclohexylethyl)-N-[(1S)-1-methyl-2-[[4-(trifluoromethoxy)phenyl]amino]ethyl]-4-morpholin-4-yl-4-oxobutanamide; Homo sapiens [Chatterjee 2007]
- 0.000105 mM for (2S)-2-(4-methoxyphenyl)-N-[(1S)-2-methyl-1-([[4-(trifluoromethoxy)phenyl]amino]methyl)propyl]-4-morpholin-4-yl-4-oxobutanamide; Homo sapiens [Chatterjee 2007]
- 0.00011 mM for 1,4-anhydro-3,5,6-trideoxy-3-([(2S)-3-(1-methylcyclopentyl)-2-[([4-[methyl(methylsulfonyl)amino]phenyl]carbonyl)amino]propanoyl]amino)-L-glycero-hex-2-ulose (100 mM sodium phosphate, 5 mM EDTA, 1 mM DTT, 0.1% PEG 4000, pH 6.5); Homo sapiens [Ayesa 2009]
- 0.00011 mM for morpholine-4-carboxylic acid [1S-[1S-[(4-hydroxybenzoyl)-hydrazonomethyl]-3-phenyl-propylcarbamoyl]-3-methyl-butyl]-amide (pH 4.5); Homo sapiens [Cywin 2003]
- 0.000124 mM for JNJ 10329670 (pH 5.0); Canis lupus familiaris [Thurmond 2004]
- 0.000134 mM for (2S)-2-(4-methylphenyl)-N-[(1S)-2-methyl-1-([[4-(trifluoromethoxy)phenyl]amino]methyl)propyl]-4-morpholin-4-yl-4-oxobutanamide; Homo sapiens [Chatterjee 2007]
- 0.00014 mM for 1,4-anhydro-3,5,6-trideoxy-3-[[(2S)-3-(1-methylcyclopentyl)-2-[[(4-sulfamoylphenyl)carbonyl]amino]propanoyl]amino]-L-glycero-hex-2-ulose (100 mM sodium phosphate, 5 mM EDTA, 1 mM DTT, 0.1% PEG 4000, pH 6.5); Homo sapiens [Ayesa 2009]
- 0.00014 mM for 1,4-anhydro-3,5,6-trideoxy-3-[[(2S)-3-(1-methylcyclopentyl)-2-[[4-(methylsulfamoyl)benzoyl]amino]propanoyl]amino]-L-erythro-hex-2-ulose; Homo sapiens [Wiener 2010c]
- 0.00015 mM for 1-cyano-(D)-Pro-Leu dimethylamide (pH 6.5, 23°C); Homo sapiens [Rydzewski 2002]
- 0.00015 mM for benzyloxycarbonyl-Val-Val-Lys-NHO-4-nitrobenzoyl (pH 6.5, 25°C); Homo sapiens [Brömme 1993]
- 0.00018 mM for 1,4-anhydro-3-[[(2S)-2-([4-[(cyclohexylsulfonyl)amino]benzoyl]amino)-3-(1-methylcyclopentyl)propanoyl]amino]-3,5,6-trideoxy-L-erythro-hex-2-ulose; Homo sapiens [Wiener 2010c]
- 0.00018 mM for 1,4-anhydro-3-[[(2S)-2-[[(4-[[(cyclohexylmethyl)sulfonyl]amino]phenyl)carbonyl]amino]-3-(1-methylcyclopentyl)propanoyl]amino]-3,5,6-trideoxy-L-glycero-hex-2-ulose (100 mM sodium phosphate, 5 mM EDTA, 1 mM DTT, 0.1% PEG 4000, pH 6.5); Homo sapiens [Ayesa 2009]
- 0.00019 mM for 1,4-anhydro-3,5,6-trideoxy-3-[[(2S)-3-(1-methylcyclopentyl)-2-([[4-(methylsulfamoyl)phenyl]carbonyl]amino)propanoyl]amino]-L-glycero-hex-2-ulose (100 mM sodium phosphate, 5 mM EDTA, 1 mM DTT, 0.1% PEG 4000, pH 6.5); Homo sapiens [Ayesa 2009]
- 0.000194 mM for (2R)-2-(cyclohexylmethyl)-4-morpholin-4-yl-4-oxo-N-(2-[[4-(trifluoromethoxy)phenyl]amino]ethyl)butanamide; Homo sapiens [Chatterjee 2007]
- 0.0002 mM for N-[(1S)-1-[1-[(1S)-1-cyanopentyl]-1H-1,2,3-triazol-4-yl]-1-cyclohexylethyl]benzamide; Homo sapiens [Patterson 2006]
- 0.00024 mM for 1-cyano-Pro-Phe methyl ester (pH 6.5, 23°C); Homo sapiens [Rydzewski 2002]
- 0.000261 mM for (2S)-4-morpholin-4-yl-4-oxo-2-phenyl-N-[(1S)-1-phenyl-2-[[4-(trifluoromethoxy)phenyl]amino]ethyl]butanamide; Homo sapiens [Chatterjee 2007]
- 0.000266 mM for JNJ 10329670 (pH 5.0); Platyrrhini [Thurmond 2004]
- 0.00028 mM for 1-cyano-Pro isoamylamide (pH 6.5, 23°C); Homo sapiens [Rydzewski 2002]
- 0.00031 mM for (S)-[1-[1-cyano-pyrrolidin-3(R)-ylcarbamoyl]-3-methyl-butyl]-carbamic acid benzyl ester (pH 6.5, 23°C); Homo sapiens [Rydzewski 2002]
- 0.00033 mM for 1,4-anhydro-3,5,6-trideoxy-3-[[(2S)-2-[([2-methoxy-4-[(methylsulfonyl)amino]phenyl]carbonyl)amino]-3-(1-methylcyclopentyl)propanoyl]amino]-L-glycero-hex-2-ulose (100 mM sodium phosphate, 5 mM EDTA, 1 mM DTT, 0.1% PEG 4000, pH 6.5); Homo sapiens [Ayesa 2009]
- 0.000408 mM for (2R)-4-dimethyl-N-[(1S)-1-methyl-2-[[4-(trifluoromethoxy)phenyl]amino]ethyl]-2-(2-morpholin-4-yl-2-oxoethyl)pentanamide; Homo sapiens [Chatterjee 2007]
- 0.000411 mM for JNJ 10329670 (pH 5.0); Bos taurus [Thurmond 2004]
- 0.00042 mM for N-[(1S)-1-[1-[(1S)-1-cyanopentyl]-1H-1,2,3-triazol-4-yl]-1,2-dimethylpropyl]thiophene-3-carboxamide; Homo sapiens [Patterson 2006]
- 0.00042 mM for N-[(2S)-2-[1-[(1S)-1-cyanopentyl]-1H-1,2,3-triazol-4-yl]-3-methylbutan-2-yl]thiophene-3-carboxamide; Homo sapiens [Wiener 2010c]
- 0.00049 mM for [(2',3',4'-trifluorobiphenyl-2-yl)oxy]acetaldehyde; Homo sapiens [Wiener 2010c]
- 0.00053 mM for 1-cyano-Pro-Ala methyl ester (pH 6.5, 23°C); Homo sapiens [Rydzewski 2002]
- 0.00054 mM for 1-cyano-(D)-Pro-Leu methyl ester (pH 6.5, 23°C); Homo sapiens [Rydzewski 2002]
- 0.000616 mM for (2S)-N-[(1S)-1-cyclopropyl-2-[[4-(trifluoromethoxy)phenyl]amino]ethyl]-4-morpholin-4-yl-4-oxo-2-[4-(trifluoromethyl)phenyl]butanamide; Homo sapiens [Chatterjee 2007]
- 0.00097 mM for (S)-[1-[1-cyano-pyrrolidin-3(S)-ylcarbamoyl]-3-methyl-butyl]-carbamic acid benzyl ester (pH 6.5, 23°C); Homo sapiens [Rydzewski 2002]
- 0.001 mM for CLIK60 (CatS activity in RAW264.7 cells or peritoneal macrophages from C57Bl/6 or LDLr-/-mice is completely repressed); Mus musculus [de Nooijer 2009]
- 0.0011 mM for 1-cyano-Pro-(D)-Leu methyl ester (pH 6.5, 23°C); Homo sapiens [Rydzewski 2002]
- 0.0012 mM for N-[(1S)-1-[1-[(1S)-1-cyanopentyl]-1H-1,2,3-triazol-4-yl]-1,2-dimethylpropyl]benzamide; Homo sapiens [Patterson 2006]
- 0.00125 mM for Benzyloxycarbonyl-Phe-Ala-CHN2 (pH 6.5, 25°C); Homo sapiens [Brömme 1993]
- 0.001368 mM for (2S)-2-(cyclohexylmethyl)-N-[2-[(4-fluorophenyl)amino]ethyl]-4-morpholin-4-yl-4-oxobutanamide; Homo sapiens [Chatterjee 2007]
- 0.0014 mM for benzyloxycarbonyl-Phe-Lys(benzyloxycarbonyl)-CH3 (pH 6.5); Bos taurus [Brömme 1989]
- 0.00159 mM for (2S)-N-[(1S)-1-methyl-2-[[4-(trifluoromethoxy)phenyl]amino]ethyl]-4-morpholin-4-yl-4-oxo-2-[4-(trifluoromethyl)phenyl]butanamide; Homo sapiens [Chatterjee 2007]
- 0.001721 mM for (3S)-3-(cyclohexylmethyl)-N-[2-[(4-fluorophenyl)amino]ethyl]-4-morpholin-4-yl-4-oxobutanamide; Homo sapiens [Chatterjee 2007]
- 0.0018 mM for benzyloxycarbonyl-Val-Val-CH3 (pH 6.5); Bos taurus [Brömme 1989]
- 0.002364 mM for JNJ 10329670 (pH 5.0); Mus musculus [Thurmond 2004]
- 0.0027 mM for benzyloxycarbonyl-Ala-Leu-COCHO (pH 6.4, 25°C); Homo sapiens [Walker 2000]
- 0.00278 mM for methyl 4-[(E)-[[(3-[2-[(2-chlorobenzyl)oxy]phenyl]-1H-pyrazol-5-yl)carbonyl]hydrazono]methyl]benzoate (in 0.5 M MES, 2 mM DTT at pH 6.0); Homo sapiens [Markt 2008]
- 0.00298 mM for (3S)-N-[2-(1H-indol-3-yl)ethyl]-3-[[(4-methylphenyl)sulfonyl]amino]-2-oxo-4-phenylbutanamide (in 0.5 M MES, 2 mM DTT at pH 6.0); Homo sapiens [Markt 2008]
- 0.00844 mM for (2Z)-3-(4-[[5-(3,5-dimethylisoxazol-4-yl)-1,2,4-oxadiazol-3-yl]methoxy]phenyl)-2-(methylsulfonyl)prop-2-enenitrile (in 0.5 M MES, 2 mM DTT at pH 6.0); Homo sapiens [Markt 2008]
- 0.00889 mM for N-[(1R)-1-([2-[(1,3-benzoxazol-2-ylsulfanyl)acetyl]hydrazino]carbonyl)propyl]-2-[(phenylcarbonyl)amino]benzamide (in 0.5 M MES, 2 mM DTT at pH 6.0); Homo sapiens [Markt 2008]

References:
[Cywin 2003] Cywin, C.L.; Firestone, R.A.; McNeil, D.W.; Grygon, C.A.; Crane, K.M.; White, D.M.; Kinkade, P.R.; Hopkins, J.L.; Davidson, W.; Labadia, M.E.; Wildeson, J.; Morelock, M.M.; Peterson, J.D.; Raymond, E.L.; Brown, M.L.; Spero, D.M. The design of potent hydrazones and disulfides as cathepsin S inhibitors (2003), Bioorg. Med. Chem., 11, 733-740.
[Walker 2000] Walker, B.; Lynas, J.F.; Meighan, M.A.; Bromme, D. Evaluation of dipeptide alpha-keto-beta-aldehydes as new inhibitors of cathepsin S (2000), Biochem. Biophys. Res. Commun., 275, 401-405.
[Mason 1998] Mason, R.W.; Sol-Church, K.; Abrahamson, M. Amino acid substitutions in the N-terminal segment of cystatin C create selective protein inhibitors of lysosomal cysteine proteinases (1998), Biochem. J., 330, 833-838.
[Maubach 1997] Maubach, G.; Schilling, K.; Rommerskirch, W.; Wenz, I.; Schultz, J.E.; Weber, E.; Wiederanders, B. The inhibition of cathepsin S by its propeptide-specificity and mechanism of action (1997), Eur. J. Biochem., 250, 745-750.
[Rydzewski 2002] Rydzewski, R.M.; Bryant, C.; Oballa, R.; Wesolowski, G.; Rodan, S.B.; Bass, K.E.; Wong, D.H. Peptidic 1-cyanopyrrolidines: synthesis and SAR of a series of potent, selective cathepsin inhibitors (2002), Bioorg. Med. Chem., 10, 3277-3284.
[Wiederanders 2000] Wiederanders, B. The function of propeptide domains of cysteine proteinases (2000), Adv. Exp. Med. Biol., 477, 261-270.
[Thurmond 2004] Thurmond, R.L.; Sun, S.; Sehon, C.A.; Baker, S.M.; Cai, H.; Gu, Y.; Jiang, W.; Riley, J.P.; Williams, K.N.; Edwards, J.P.; Karlsson, L. Identification of a potent and selective noncovalent cathepsin S inhibitor (2004), J. Pharmacol. Exp. Ther., 308, 268-276.
[Guay 2000] Guay, J.; Falgueyret, J.P.; Ducret, A.; Percival, M.D.; Mancini, J.A. Potency and selectivity of inhibition of cathepsin K, L and S by their respective propeptides (2000), Eur. J. Biochem., 267, 6311-6318.
[Brömme 1989] Brömme, D.; Steinert, A.; Friebe, S.; Fittkau, S.; Wiederanders, B.; Kirschke, H. The specificity of bovine spleen cathepsin S. A comparison with rat liver cathepsins L and B (1989), Biochem. J., 264, 475-481.
[Brömme 1993] Brömme, D.; Bonneau, P.R.; Lachance, P.; Wiederanders, B.; Kirschke, H.; Peters, C.; Thomas, D.Y.; Storer, A.C.; Vernet, T. Functional expression of human cathepsin S in Saccharomyces cerevisiae. Purification and characterization of the recombinant enzyme (1993), J. Biol. Chem., 268, 4832-4838.
[Tully 2006a] Tully, D.C.; Liu, H.; Alper, P.B.; Chatterjee, A.K.; Epple, R.; Roberts, M.J.; Williams, J.A.; Nguyen, K.T.; Woodmansee, D.H.; Tumanut, C.; Li, J.; Spraggon, G.; Chang, J.; Tuntland, T.; Harris, J.L.; Karanewsky, D.S. Synthesis and evaluation of arylaminoethyl amides as noncovalent inhibitors of cathepsin S. Part 3: heterocyclic P3 (2006), Bioorg. Med. Chem. Lett., 16, 1975-1980.
[Tully 2006c] Tully, D.C.; Liu, H.; Chatterjee, A.K.; Alper, P.B.; Epple, R.; Williams, J.A.; Roberts, M.J.; Woodmansee, D.H.; Masick, B.T.; Tumanut, C.; Li, J.; Spraggon, G.; Hornsby, M.; Chang, J.; Tuntland, T.; Hollenbeck, T.; Gordon, P.; Harris, J.L.; Karanewsky, D.S. Synthesis and SAR of arylaminoethyl amides as noncovalent inhibitors of cathepsin S: P3 cyclic ethers (2006), Bioorg. Med. Chem. Lett., 16, 5112-5117.
[Chatterjee 2007] Chatterjee, A.K.; Liu, H.; Tully, D.C.; Guo, J.; Epple, R.; Russo, R.; Williams, J.; Roberts, M.; Tuntland, T.; Chang, J.; Gordon, P.; Hollenbeck, T.; Tumanut, C.; Li, J.; Harris, J.L. Synthesis and SAR of succinamide peptidomimetic inhibitors of cathepsin S (2007), Bioorg. Med. Chem. Lett., 17, 2899-2903.
[Novinec 2007] Novinec, M.; Grass, R.N.; Stark, W.J.; Turk, V.; Baici, A.; Lenarcic, B. Interaction between human cathepsins K, L, and S and elastins: mechanism of elastinolysis and inhibition by macromolecular inhibitors (2007), J. Biol. Chem., 282, 7893-7902.
[Patterson 2006] Patterson, A.W.; Wood, W.J.; Hornsby, M.; Lesley, S.; Spraggon, G.; Ellman, J.A. Identification of selective, nonpeptidic nitrile inhibitors of cathepsin S using the substrate activity screening method (2006), J. Med. Chem., 49, 6298-6307.
[Burden 2008] Burden, R.E.; Snoddy, P.; Buick, R.J.; Johnston, J.A.; Walker, B.; Scott, C.J. Recombinant cathepsin S propeptide attenuates cell invasion by inhibition of cathepsin L-like proteases in tumor microenvironment (2008), Mol. Cancer Ther., 7, 538-547.
[de Nooijer 2009] de Nooijer, R.; Bot, I.; von der Thuesen, J.H.; Leeuwenburgh, M.A.; Overkleeft, H.S.; Kraaijeveld, A.O.; Dorland, R.; van Santbrink, P.J.; van Heiningen, S.H.; Westra, M.M.; Kovanen, P.T.; Jukema, J.W.; van der Wall, E.E.; van Berkel, T.J.; Shi, G.P.; Biessen, E.A. Leukocyte cathepsin S is a potent regulator of both cell and matrix turnover in advanced atherosclerosis (2009), Arterioscler. Thromb. Vasc. Biol., 29, 188-194.
[Ayesa 2009] Ayesa, S.; Lindquist, C.; Agback, T.; Benkestock, K.; Classon, B.; Henderson, I.; Hewitt, E.; Jansson, K.; Kallin, A.; Sheppard, D.; Samuelsson, B. Solid-phase parallel synthesis and SAR of 4-amidofuran-3-one inhibitors of cathepsin S: effect of sulfonamides P3 substituents on potency and selectivity (2009), Bioorg. Med. Chem., 17, 1307-1324.
[Markt 2008] Markt, P.; McGoohan, C.; Walker, B.; Kirchmair, J.; Feldmann, C.; De Martino, G.; Spitzer, G.; Distinto, S.; Schuster, D.; Wolber, G.; Laggner, C.; Langer, T. Discovery of novel cathepsin S inhibitors by pharmacophore-based virtual high-throughput screening (2008), J. Chem. Inf. Model., 48, 1693-1705.
[Irie 2008d] Irie, O.; Kosaka, T.; Ehara, T.; Yokokawa, F.; Kanazawa, T.; Hirao, H.; Iwasaki, A.; Sakaki, J.; Teno, N.; Hitomi, Y.; Iwasaki, G.; Fukaya, H.; Nonomura, K.; Tanabe, K.; Koizumi, S.; Uchiyama, N.; Bevan, S.J.; Malcangio, M.; Gentry, C.; Fox, A.J.; Yaqoob, M.; Culshaw, A.J.; Allan Hallett, A.J. Discovery of orally bioavailable cathepsin S inhibitors for the reversal of neuropathic pain (2008), J. Med. Chem., 51, 5502-5505.
[Williams 2009] Williams, A.S.; Eynott, P.R.; Leung, S.Y.; Nath, P.; Jupp, R.; De Sanctis, G.T.; Resnick, R.; Adcock, I.M.; Chung, K.F. Role of cathepsin S in ozone-induced airway hyperresponsiveness and inflammation (2009), Pulm. Pharmacol. Ther., 22, 27-32.
[Ameriks 2009b] Ameriks, M.K.; Cai, H.; Edwards, J.P.; Gebauer, D.; Gleason, E.; Gu, Y.; Karlsson, L.; Nguyen, S.; Sun, S.; Thurmond, R.L.; Zhu, J. Pyrazole-based arylalkyne cathepsin S inhibitors. Part II: optimization of cellular potency (2009), Bioorg. Med. Chem. Lett., 19, 6135-6139.
[Li 2009] Li, J.; Petrassi, H.; Tumanut, C.; Masick, B.; Trussell, C.; Harris, J. Substrate optimization for monitoring cathepsin C activity in live cells (2009), Bioorg. Med. Chem., 17, 1064-1070.
[Wiener 2010c] Wiener, J.J.; Sun, S.; Thurmond, R.L. Recent advances in the design of cathepsin S inhibitors (2010), Curr. Top. Med. Chem., 10, 717-732.
[Kim 2010] Kim, N.Y.; Ahn, S.J.; Lee, A.R.; Seo, J.S.; Kim, M.S.; Kim, J.K.; Chung, J.K.; Lee, H.H. Cloning, expression analysis and enzymatic characterization of cathepsin S from olive flounder (Paralichthys olivaceus) (2010), Comp. Biochem. Physiol. B, 157, 238-247.